ATP:streptomycin 3''-phosphotransferase
KEGG reaction R02227

[Equation]
ATP + Streptomycin <=> ADP + Streptomycin 3''-phosphate

[Compounds]
  ATP (C00002, C10H16N5O13P3)
  ADP (C00008, C10H15N5O10P2)
  Streptomycin (C00413, C21H39N7O12)
  Streptomycin 3''-phosphate (C03731, C21H40N7O15P)

[Substrate-product pairs]
  ATP / ADP (RC00002)
  Streptomycin / Streptomycin 3''-phosphate (RC00078)

[Enzymes]
  streptomycin 3''-kinase (EC 2.7.1.87)

[Cross-references]
  RHEA: 18380
